Nitric oxide reduction in Escherichia coli (strain K12 / MC4100 / BW2952)

Class: Nitrogen metabolism

Member: Anaerobic nitric oxide reductase transcription regulator NorR, gene norR (BWG_2445), UniProt C4ZYV4
  Function: Required for the expression of anaerobic nitric oxide (NO) reductase, acts as a transcriptional activator for at least the norVW operon. Activation also requires sigma-54.
  Evidence for the pathway: by sequence model
Member: Nitric oxide reductase FlRd-NAD(+) reductase, gene norW (BWG_2447), UniProt C4ZYV6, EC 1.18.1.-
  2 reduced [nitric oxide reductase rubredoxin domain] + NAD(+) + H(+) = 2 oxidized [nitric oxide reductase rubredoxin domain] + NADH [RHEA:42960]
  Cofactors: FAD
  Location: Cytoplasm
  Function: One of at least two accessory proteins for anaerobic nitric oxide (NO) reductase. Reduces the rubredoxin moiety of NO reductase.
  Evidence for the pathway: by sequence model
